RERE: innate immunity interactions
Curated in InnateDB. Organism: Homo sapiens.

- RERE interacts with ELAVL1 (physical association; RERE rna). anti bait coimmunoprecipitation, epithelial cell, cervical cancer cell line, PMID 19322201